Pathway figure: Biased signaling of mGlu1a receptors
Paper: Ligand Bias at Metabotropic Glutamate 1a Receptors: Molecular Determinants That Distinguish β-Arrestin-Mediated from G Protein-Mediated Signaling. Andrew C. Emery, et al. Mol Pharmacol. 2012 Aug;82(2):291-301. PMC3400838, Fig. 8

Caption: Biased signaling of mGlu1a receptors. Upon agonist (Ago) stimulation, mGlu1a receptors activate two independent signaling pathways. Agonists such as quisqualate and DHPG activate G protein-mediated signaling leading to the activation of phospholipase C, phosphoinositide hydrolysis, and protein kinase C (PKC) and resulting in transient increases in ERK phosphorylation. This signaling is abolished with mutation of the Thr188 residue in the agonist binding pocket and can be disrupted by the PLC inhibitor U73122. In contrast, glutarate and succinate activate the β-arrestin-1 (βArr1)-dependent pathway, which involves receptor internalization, leads to sustained ERK phosphorylation, and is responsible for the cytoprotective actions of mGlu1a receptors. This signaling is abolished with mutation of Arg323 or Lys409 residues in the agonist binding pocket and can be disrupted through shRNA-mediated inhibition of β-arrestin-1 expression. Glutamate, aspartate, and cysteate are unbiased ligands that activate both pathways. Amino acid mutations that block one of the signaling pathways do not prevent the actions of agonists at the other pathway. MEK, mitogen-activated protein kinase kinase.
